EC 2.6.1.85: aminodeoxychorismate synthase (BRENDA)
Reaction: chorismate + L-glutamine = 4-amino-4-deoxychorismate + L-glutamate
Class: Transferases > Transferring nitrogenous groups > Transaminases
Synonyms: 4-amino-4-deoxychorismate synthase, ADC, ADC synthase, aminodeoxychorismate synthase, PabB
BRENDA pathways: glutamate and glutamine metabolism; tetrahydrofolate metabolism
KEGG pathways: Alanine, aspartate and glutamate metabolism; Biosynthesis of secondary metabolites; Folate biosynthesis
MetaCyc pathways: 4-aminobenzoate biosynthesis I; L-asparagine biosynthesis III (tRNA-dependent); L-citrulline biosynthesis; L-glutamate biosynthesis I; L-glutamine degradation I; ammonia assimilation cycle III; chloramphenicol biosynthesis; diazepinomicin biosynthesis; glutaminyl-tRNAgln biosynthesis via transamidation; phenazine-1-carboxylate biosynthesis

Ye, Q.Z.; Liu, J.; Walsh, C.T. p-Aminobenzoate synthesis in Escherichia coli: purification and characterization of PabB as aminodeoxychorismate synthase and enzyme X as aminodeoxychorismate lyase (1990), Proc. Natl. Acad. Sci. USA, 87, 9391-9395.
Organisms: Escherichia coli
Natural substrates and products: chorismate + L-glutamine <=> 4-amino-4-deoxychorismate + L-glutamate
Metals and ions: Mg2+
Inhibitors (-): not inhibited by sulfathiazole
Storage: -20ΒΊ, Tris-HCl buffer, pH 7.4, 50% glycerol
Purification: protamine sulfate precipitation, ammonium sulfate fractionation, chromatography on Sephacryl S-200, chromatography on DEAE-Sephacel and chromatography on dye-agarose

Viswanathan, V.K.; Green, J.M.; Nicholas, B.P. Kinetic characterization of 4-amino 4-deoxychorismate synthase from Escherichia coli (1995), J. Bacteriol., 177, 5918-5923.
Organisms: Escherichia coli
Reaction and mechanism: chorismate + L-glutamine = 4-amino-4-deoxychorismate + L-glutamate (the enzyme is composed of two parts, PabA and PabB); chorismate + L-glutamine = 4-amino-4-deoxychorismate + L-glutamate (in the absence of PabA and glutamine, PabB converts ammonia and chorismate into 4-amino-4-deoxychorismate (in the presence of Mg2+)); chorismate + L-glutamine = 4-amino-4-deoxychorismate + L-glutamate (non linear production of PABA in the ADC synthase-ADC lyase-coupled reaction system, at different glutamine and chorismate concentrations, with limiting PabB)
Natural substrates and products: chorismate + L-glutamine -> 4-amino-4-deoxychorismate + L-glutamate
Activators (+): glutamine (prevents loss of activity); pABA
Inhibitors (-): not inhibited by ATP, AMP, dAMP, guanosine, GMP, dGMP, GTP, deoxyguanosine, dTMP, serine, glycine, tyrosine, methionine, p-hydroxybenzoate, PABA, sulfanilamide
Thermal stability: 37 °C (inactivation. DTT, chorismate or PabA prevent inactivation)
Purification: streptomycin sulfate precipitation, ammonium sulfate fractionation, chromatography on DEAE-cellulose

Rayl, E.A.; Green, J.M.; Nichols, B.P. Escherichia coli aminodeoxychorismate synthase: analysis of pabB mutations affecting catalysis and subunit association (1996), Biochim. Biophys. Acta, 1295, 81-88.
Organisms: Escherichia coli
Reaction and mechanism: chorismate + L-glutamine = 4-amino-4-deoxychorismate + L-glutamate (the enzyme is composed of two parts, PabA and PabB); chorismate + L-glutamine = 4-amino-4-deoxychorismate + L-glutamate (association of PabA and PabB is greatly enhanced by 5 mM glutamine and greatly reduced at cold temperatures)
Natural substrates and products: chorismate + L-glutamine -> 4-amino-4-deoxychorismate + L-glutamate (commited step in PABA biosynthesis)
Substrates and products: chorismate + L-glutamine -> 4-amino-4-deoxychorismate + L-glutamate
Molecular weight: 20000 Da (gel filtration)

Parsons, J.F.; Jensen, P.Y.; Pachikara, A.S.; Howard, A.J.; Eisenstein, E.; Ladner, J.E. Structure of Escherichia coli Aminodeoxychorismate Synthase: architectural conservation and diversity in chorismate-utilizing enzymes (2002), Biochemistry, 41, 2198-2208.
Organisms: Escherichia coli
Protein: pabB (P05041)
Natural substrates and products: chorismate + L-glutamine -> 4-amino-4-deoxychorismate + L-glutamate (commited step in PABA biosynthesis)
Substrates and products: chorismate + L-glutamine -> 4-amino-4-deoxychorismate + L-glutamate
Metals and ions: Mg2+
Subunits: monomer
Storage: -80ΒΊ, 50 mM MOPS, 50 mM KCl, 0.1 mM EDTA, 2 mM DTT, 5 mM MgCl, pH 7.6
Crystal structure: hanging drop vapor diffusion at room temperature
Purification: chromatography on Poros HQ50, HS20 cation exchange chromatography and chromatography on hydroxyapatite

Chang, Z.; Sun, Y.; He, J.; Vining, L.C. p-Aminobenzoic acid and chloramphenicol biosynthesis in Streptomyces venezuelae: gene sets for a key enzyme, 4-amino-4-deoxychorismate synthase (2001), Microbiology, 147, 2113-2126.
Organisms: Streptomyces venezuelae, Streptomyces venezuelae ISP5230
Protein: ISP5230 strain [Streptomyces venezuelae, Streptomyces venezuelae ISP5230]
Natural substrates and products: chorismate + L-glutamine -> 4-amino-4-deoxychorismate + L-glutamate [Streptomyces venezuelae, Streptomyces venezuelae ISP5230]
Cloning: expression in Escherichia coli and Streptomyces lividans [Streptomyces venezuelae]

He, Z.; Stigers Lavoie, K.D.; Bartlett, P.A.; Toney, M.D. Conservation of mechanism in three chorismate-utilizing enzymes (2004), J. Am. Chem. Soc., 126, 2378-2385.
Organisms: Escherichia coli
Reaction and mechanism: chorismate + L-glutamine = 4-amino-4-deoxychorismate + L-glutamate (mechanism includes nucleophile addition to C2 of chorismate in an SN2'' process)
Substrates and products: chorismate + L-glutamine -> 4-amino-4-deoxychorismate + L-glutamate; chorismate + NH4+ -> 4-amino-4-deoxychorismate + H2O + H+
Inhibitors (-): (5R,6R)-4-ammonio-5-((1-carboxylatovinyl)oxy)-6-hydroxycyclohex-1-ene-1-carboxylate (transition-state analogue, competitive)
Ki: 0.0007 mM for (5R,6R)-4-ammonio-5-((1-carboxylatovinyl)oxy)-6-hydroxycyclohex-1-ene-1-carboxylate (mutant K274A, pH 8.5, 25°C); 0.0056 mM for (5R,6R)-4-ammonio-5-((1-carboxylatovinyl)oxy)-6-hydroxycyclohex-1-ene-1-carboxylate (wild-type, pH 8.5, 25°C)
KM: 0.013 mM for chorismate (wild-type, cosubstrate L-glutamine, pH 8.5, 25°C); 0.058 mM for chorismate (wild-type, cosubstrate NH4+, pH 8.5, 25°C); 0.097 mM for chorismate (mutant K274A, cosubstrate NH4+, pH 8.5, 25°C); 145 mM for NH4+ (wild-type, pH 8.5, 25°C); 169 mM for NH4+ (mutant K274A, pH 8.5, 25°C)
kcat: 0.000098 s-1 for chorismate (mutant K274R, cosubstrate NH4+, pH 8.5, 25°C); 0.00083 s-1 for chorismate (mutant K274R, cosubstrate L-glutamine, pH 8.5, 25°C); 0.002 s-1 for chorismate (mutant K274A, cosubstrate L-glutamine, pH 8.5, 25°C); 0.026 s-1 for chorismate (mutant K274A, cosubstrate NH4+, pH 8.5, 25°C); 0.032 s-1 for chorismate (wild-type, cosubstrate NH4+, pH 8.5, 25°C); 0.53 s-1 for chorismate (wild-type, cosubstrate L-glutamine, pH 8.5, 25°C)
Variants: K274A (265fold reduction of kcat-value); K274R (640fold reduction of kcat-value)
Cloning: expression with His-tag

Bulloch, E.M.M.; Jones, M.A.; Parker, E.J.; Osborne, A.P.; Stephens, E.; Davies, G.M.; Coggins, J.R.; Abell, C. Identification of 4-amino-4-deoxychorismate synthase as the molecular target for the antimicrobial action of (6S)-6-fluoroshikimate (2004), J. Am. Chem. Soc., 126, 9912-9913.
Organisms: Escherichia coli
Reaction and mechanism: chorismate + L-glutamine = 4-amino-4-deoxychorismate + L-glutamate (omega-amino group of K274 adds to chorismate at C2, leading to elimination of the C4 hydroxyl in an SN2'' displacement reaction. After attack of ammonia to intermediate, another SN2'' displacement expels K274 and forms aminodeoxychorismate)
Inhibitors (-): 2-fluorochorismate (irreversible, covalent modification of K274)
Ki: 0.13 mM for 2-fluorochorismate
Subunits: dimer (heterodimer of chorismate aminating subunit and glutamine amidotransferase subunit. Mass of glutamine amidotransferase subunit is 50969 Da, as determined by electrospray mass spectrometry)

Keller, S.; Schadt, H.S.; Ortel, I.; Suessmuth, R.D. Action of atrop-abyssomicin C as an inhibitor of 4-amino-4-deoxychorismate synthase PabB (2007), Angew. Chem. Int. Ed. Engl., 46, 8284-8286.
Organisms: Bacillus subtilis
Protein: pabB (P28820) (PabB heterologously overexpressed in Escherichia coli)
Inhibitors (-): atrop-abyssomicin C
Names used: 4-amino-4-deoxychorismate synthase; ADC; PabB (subunit of 4-amino-4-deoxychorismate synthase)

Ziebart, K.T.; Toney, M.D. Nucleophile specificity in anthranilate synthase, aminodeoxychorismate synthase, isochorismate synthase, and salicylate synthase (2010), Biochemistry, 49, 2851-2859.
Organisms: Escherichia coli
Substrates and products: chorismate + L-glutamine -> L-glutamate + 4-amino-4-deoxychorismate
kcat: 0.6 s-1 for L-glutamine (mutant K213A/Q147K amidotransferase activity, pH 8.0, 25°C); 0.67 s-1 for L-glutamine (wild type amidotransferase activity, pH 8.0, 25°C)
Variants: K213A (subunit PabB, numbering used is based on the EntC protein from Escherichia coli, reduced activity); K213A/Q147K (subunit PabB, numbering used is based on the EntC protein from Escherichia coli, strongly reduced activity)
Subunits: heterodimer (PabA-PabB)
Names used: aminodeoxychorismate synthase

Camara, D.; Richefeu-Contesto, C.; Gambonnet, B.; Dumas, R.; Rebeille, F. The synthesis of pABA: Coupling between the glutamine amidotransferase and aminodeoxychorismate synthase domains of the bifunctional aminodeoxychorismate synthase from Arabidopsis thaliana (2011), Arch. Biochem. Biophys., 505, 83-90.
Organisms: Arabidopsis thaliana
Substrates and products: chorismate + L-glutamine -> L-glutamate + 4-amino-4-deoxychorismate; chorismate + NH3 -> 4-amino-4-deoxychorismate + ?
Activators (+): chorismate (about 50% activation at 0.002 mM)
Inhibitors (-): NH3 (inhibitor of the glutamine amidotransferase reaction (Ki = 5 mM, lowered to 0.27 mM if considered that NH3 and not NH4+ is the true inhibitor (pKa value of 9.24)))
Ki: 5 mM for NH3 (inhibitor of the glutamine amidotransferase reaction (Ki lowered to 0.27 mM if considered that NH3 and not NH4+ is the true inhibitor (pKa value of 9.24)), pH 8.0, 37°C)
KM: 0.0016 mM for chorismate (apparent K0.5 of chorismate for the activation of glutamine amidotransferase (calculated from chorismate-dependent activation), pH 8.0, 37°C); 0.0022 mM for chorismate (p-aminobenzoate or pyruvate production in the presence of glutamine (assay contains 4-amino-4-desoxychorismate lyase), pH 8.0, 37°C); 0.009 mM for chorismate (NH3-dependent p-aminobenzoate production in the absence of glutamine (assay contains 4-amino-4-desoxychorismate lyase), pH 8.0, 37°C); 0.045 mM for L-glutamine (glutamate production in the presence of chorismate, pH 8.0, 37°C); 0.05 mM for L-glutamine (glutamate production in the absence of chorismate, pH 8.0, 37°C); 0.064 mM for L-glutamine (p-aminobenzoate or pyruvate production in the presence of glutamine (assay contains 4-amino-4-desoxychorismate lyase), pH 8.0, 37°C); 195 mM for NH3 (NH3-dependent p-aminobenzoate production in the absence of glutamine (assay contains 4-amino-4-desoxychorismate lyase), pH 8.0, 37°C)
kcat: 0.12 s-1 for NH3 (NH3-dependent p-aminobenzoate production in the absence of glutamine (assay contains 4-amino-4-desoxychorismate lyase), pH 8.0, 37°C); 0.22 s-1 for L-glutamine (p-aminobenzoate or pyruvate production in the presence of glutamine (assay contains 4-amino-4-desoxychorismate lyase), pH 8.0, 37°C); 0.23 s-1 for L-glutamine (glutamate production in the absence of chorismate, pH 8.0, 37°C); 0.79 s-1 for L-glutamine (glutamate production in the presence of chorismate, pH 8.0, 37°C)
kcat/KM: 0.00061 mM-1 s-1 for NH3 (NH3-dependent p-aminobenzoate production in the absence of glutamine (assay contains 4-amino-4-desoxychorismate lyase), pH 8.0, 37°C); 3.4 mM-1 s-1 for L-glutamine (p-aminobenzoate or pyruvate production in the presence of glutamine (assay contains 4-amino-4-desoxychorismate lyase), pH 8.0, 37°C); 4.6 mM-1 s-1 for L-glutamine (glutamate production in the absence of chorismate, pH 8.0, 37°C); 13.3 mM-1 s-1 for chorismate (NH3-dependent p-aminobenzoate production in the absence of glutamine (assay contains 4-amino-4-desoxychorismate lyase), pH 8.0, 37°C); 17.5 mM-1 s-1 for L-glutamine (glutamate production in the presence of chorismate, pH 8.0, 37°C); 100 mM-1 s-1 for chorismate (p-aminobenzoate or pyruvate production in the presence of glutamine (assay contains 4-amino-4-desoxychorismate lyase), pH 8.0, 37°C)
Localisation: plastid
Thermal stability: 20 °C (at least stable for 30 min)
Cloning: His-tagged protein (first 43 amino acid residues deleted) expressed in Escherichia coli BL21-CodonPlus (DE3)-RIL
Purification: immobilized metal ion affinity chromatography (Ni2+), gel filtration
Names used: aminodeoxychorismate synthase

Bera, A.K.; Atanasova, V.; Dhanda, A.; Ladner, J.E.; Parsons, J.F. Structure of aminodeoxychorismate synthase from Stenotrophomonas maltophilia (2012), Biochemistry, 51, 10208-10217.
Organisms: Stenotrophomonas maltophilia
Substrates and products: 2-amino-2-deoxychorismate + NH3 -> 4-amino-4-deoxychorismate + NH3 (PabB, second half of the reaction, starting with the intermediate); chorismate + NH3 -> 4-amino-4-deoxychorismate + ? (PabB, intermediate 2-amino-2-deoxychorismate involved)
KM: 0.24 mM for chorismate (PabB, pH 8.0, 25°C)
kcat: 0.007 s-1 for chorismate (PabB, addition of Escherichia coli PabA enhances the reaction rate 20fold in the absence of glutamine, pH 8.0, 25°C); 0.02 s-1 for 2-amino-2-deoxychorismate (PabB, second half of the reaction, pH 8.0, 25°C)
Subunits: monomer (PabB in solution)
Molecular weight: 49500 Da (PabB)
Crystal structure: pH 7.8, polyethylene glycol monomethylether 550
Cloning: pabB, optimized for overexpression in Escherichia coli, His-tagged protein expressed in Escherichia coli BL21(DE3)
Purification: immobilized metal ion affinity chromatography (Co2+), fusion tag removed
Names used: aminodeoxychorismate synthase (heterodimeric complex, subunit PabB catalyces the amination of chorismate, subunit PabA is an amidotransferase that supplies ammonia from glutamine hydrolysis, subunit PabA is not identfied in Stenotrophomonas maltophilia)

Culbertson, J.E.; Toney, M.D. Expression and characterization of PhzE from P. aeruginosa PAO1: aminodeoxyisochorismate synthase involved in pyocyanin and phenazine-1-carboxylate production (2013), Biochim. Biophys. Acta, 1834, 240-246.
Organisms: Pseudomonas aeruginosa
Protein: phzE1 (Q7DC81)
Substrates and products: chorismate + L-glutamine -> L-glutamate + 4-amino-4-deoxychorismate; chorismate + NH3 -> 4-amino-4-deoxychorismate + H2O; isoform PhzE catalyzes the addition of ammonia to C2 of chorismate, as does anthranilate synthase, yet unlike anthranilate synthase it does not catalyze elimination of pyruvate from enzyme-bound aminodeoxyisochorismate. Reaction follows a random kinetic mechanism, enzyme PhzE can use NH4+ as an alternative nucleophile. PhzE shows no lyase activity
Metals and ions: Co2+; Mg2+ (required, Km value 0.29 mM); Mn2+
Inhibitors (-): 1-hydroxyphenazine (inhibitory above 0.200 mM); enzyme is not regulated by feedback inhibition. Little or no inhibition up to 1 mM: glyphosate, pyridoxamine 5'-phosphate, pyridoxal 5'-phosphate, and 3-hydroxypyridine-4-carboxylic acid; phosphate (phosphate buffer competitively inhibits PhzE, about 20% inhibition with 100 mM potassium phosphate at pH 7.0); pyocyanin (inhibitory above 0.250 mM)
KM: 0.02 mM for chorismate (cosubstrate L-glutamine, pH 7.0, 25°C); 0.216 mM for chorismate (cosubstrate L-glutamine, pH 7.0, 25°C); 11 mM for L-glutamine (pH 7.0, 25°C)
kcat: 0.16 s-1 for chorismate (cosubstrate NH3, pH 7.0, 25°C); 2.2 s-1 for chorismate (cosubstrate L-glutamine, pH 7.0, 25°C)
Subunits: x * 71274, calculated, x * 71251, MALDI-TOF, His-tagged recombinant protein
Molecular weight: 71251 Da
pH optimum: 7 (assay at)
Temperature optimum: 25-30 °C
Temperature range: 45 °C (20% of maximum activtiy)
Names used: PhzE

Culbertson, J.E.; Chung, D.h.; Ziebart, K.T.; Espiritu, E.; Toney, M.D. Conversion of aminodeoxychorismate synthase into anthranilate synthase with Janus mutations: mechanism of pyruvate elimination catalyzed by chorismate enzymes (2015), Biochemistry, 54, 2372-2384.
Organisms: Escherichia coli
Protein: pabA (P00903)
Variants: K274A/L277R/D299E/N303H/I306L/F334Y/C391G mutant displaying anthranilate synthase activity, the kcat/Kchoris value for anthranilate formation is 25% of the wild-type aminodeoxychorismate synthase value for 4-amino-4-deoxychorismate production; N213V/L214P/K274A/L277R/D299E/N303H/F334Y/P363N/I367L/C391G/G425A mutant displaying anthranilate synthase activity, is able to produce both 2-amino-2-deoxyisochorismate and anthranilate; N213V/L214P/R259S/K274A/L277R/N303H/F334Y/S366T/C391G/G254A mutant displaying anthranilate synthase activity, is able to produce both 2-amino-2-deoxyisochorismate and anthranilate
Application: biotechnology conversion of aminodeoxychorismate synthase into anthranilate synthase employing a bioinformatics method for predicting mutations required to functionally interconvert homologous enzymes. Complementation of an anthranilate synthase-deficient strain of Escherichia coli grown on minimal medium leads to several aminodeoxychorismate synthase mutants that allow growth in 6 days compared to 2 days for wild-type anthranilate synthase. The purified mutant enzymes catalyze the conversion of chorismate to anthranilate at rates that are about 50% of the rate of wild-type aminodeoxychorismate synthase-catalyzed conversion of chorismate to aminodeoxychorismate. The residues mutated do not contact the substrate Escherichia coli
Names used: ADCS; PabA

Deng, L.X.; Shen, Y.M.; Song, S.Y. Cloning, expression, and characterization of para-aminobenzoic acid (PABA) synthase from Agaricus bisporus 02, a thermotolerant mushroom strain (2015), J. Microbiol. Biotechnol., 25, 66-73.
Organisms: Agaricus bisporus
Protein: A0A060IGN1
Substrates and products: chorismate + L-asparagine -> 4-amino-4-deoxychorismate + L-aspartate (11% of the activity with L-glutamine); chorismate + L-glutamine -> 4-amino-4-deoxychorismate + L-glutamate; chorismate + NH3 -> 4-amino-4-deoxychorismate + H2O (30% of the activity with L-glutamine)
Metals and ions: Co2+ (divalent cation required, in decreasing activity: Mg2+, Mn2+, Co2+); Mg2+ (divalent cation required, in decreasing activity: Mg2+, Mn2+, Co2+. Highest activity at 5 mM Mg2+); Mn2+ (divalent cation required, in decreasing activity: Mg2+, Mn2+, Co2+)
KM: 0.117 mM for chorismate (pH 8.0, 25°C); 2.4 mM for L-glutamine (pH 8.0, 25°C)
kcat: 0.013 s-1 for L-glutamine (pH 8.0, 25°C); 0.017 s-1 for chorismate (pH 8.0, 25°C)
kcat/KM: 5.1 mM-1 s-1 for L-glutamine (pH 8.0, 25°C); 143 mM-1 s-1 for chorismate (pH 8.0, 25°C)
Subunits: x * 80600, calculated
Molecular weight: 80600 Da
pH optimum: 8
Temperature optimum: 25 °C
Cloning: expression in Escherichia coli
Names used: PabAB

Xie, W.; Perry, G.; Martin, C.J.; Shim, Y.-S.; Navabi, A.; Pauls, K.P. Molecular characterization of dihydroneopterin aldolase and aminodeoxychorismate synthase in common bean - genes coding for enzymes in the folate synthesis pathway (2017), Genome, 60, 588-600 .
Organisms: Phaseolus vulgaris, Phaseolus vulgaris BAT93, Phaseolus vulgaris Jalo EEP558
Protein: G1JT92, G1JT93 [Phaseolus vulgaris]; G1JT92 [Phaseolus vulgaris BAT93]; G1JT93 [Phaseolus vulgaris Jalo EEP558]
Function: evolution (common beans are excellent sources of dietary folates, but different varieties contain different amounts of these compounds. Dihydroneopterin aldolase (DHNA, EC 4.1.2.25) and aminodeoxychorismate synthase (ADCS) genes in the folate synthesis pathway, are characterized by PCR amplification, BAC clone sequencing, and whole genome sequencing. All DHNA and ADCS genes in the Mesoamerican cultivar OAC Rex are isolated and compared with those genes in the genome of Andean genotype G19833. Both genotypes have two functional DHNA genes and one pseudogene. There is only one ADCS gene (PvADCS) identified in the bean genome and it is identical in OAC Rex and G19833. PvADCS has the conserved motifs required for catalytic activity similar to other plant ADCS homologues. Genotype and geotype mapping) [Phaseolus vulgaris]; metabolism (the enzyme is involved in the folate synthesis pathway) [Phaseolus vulgaris]
Variants: a single-nucleotide polymorphism (SNP) for PvADCS is identified between the ADCS gene fragment sequences of BAT93 (JN392964) and Jalo EEP558 (JN392965) [Phaseolus vulgaris]
Cloning: gene ADCS, a ADCS gene-specific marker is developed, mapped and compared to its physical location on chromosome 7, DNA and amino acid sequence determination and analysis, genotyping, sequence comparisons and phylogenetic analysis [Phaseolus vulgaris]; gene ADCS, a ADCS gene-specific marker is developed, mapped, and compared to its physical location on chromosome 7, DNA and amino acid sequence determination and analysis, genotyping, sequence comparisons and phylogenetic analysis [Phaseolus vulgaris]
Names used: ADC synthase [Phaseolus vulgaris]; ADCS [Phaseolus vulgaris]; PvADCS [Phaseolus vulgaris]